CBX5 (chromobox 5)
Homo sapiens, CollecTRI2

Regulator class: candidate transcription cofactor
Content: signed links from curated resources and from text mining of abstracts (ExTRI2); counts in brackets are statements of an increase or a decrease

Activated targets (23):
- AURKB (aurora kinase B): ExTRI2; PMID 30016453
- CST3 (cystatin C): ExTRI2; PMID 18413152
- GLB1 (galactosidase beta 1): ExTRI2; PMID 24584199
- HOTAIR (HOX transcript antisense RNA): ExTRI2; PMID 27167190
- HP (haptoglobin): ExTRI2; PMID 33183548, 35576050, 31937585, 30528492, 6325933, 22607059, 15103512, 18787013 and 2 more
- HSPA7 (heat shock protein family A (Hsp70) member 7 (pseudogene)): ExTRI2; PMID 27206651
- KAT5 (lysine acetyltransferase 5): ExTRI2; PMID 21403922
- LBX1 (ladybird homeobox 1): ExTRI2; PMID 23505487
- MAT2A (methionine adenosyltransferase 2A): ExTRI2; PMID 37567786, 28525753
- MCM5 (minichromosome maintenance complex component 5): ExTRI2; PMID 23629965
- MEF2C (myocyte enhancer factor 2C): Pavlidis2021 (0 up, 2 down); PMID 27916793
- MYC (MYC proto-oncogene, bHLH transcription factor): ExTRI2; PMID 30140938
- MYD88 (MYD88 innate immune signal transduction adaptor): ExTRI2; PMID 32884147
- MYOD1 (myogenic differentiation 1): ExTRI2 (2 up, 1 down); PMID 23505487, 18599480, 25906157
- MYOG (myogenin): ExTRI2; PMID 23505487
- NPM1 (nucleophosmin 1): ExTRI2; PMID 36533441
- PIM1 (Pim-1 proto-oncogene, serine/threonine kinase): ExTRI2; PMID 27167190
- PYCARD (PYD and CARD domain containing): ExTRI2; PMID 23629965
- RNPEP (arginyl aminopeptidase): ExTRI2 (2 up, 0 down); PMID 19468068, 21347226
- SUV39H1 (SUV39H1 histone lysine methyltransferase): ExTRI2; PMID 28059589
- TAL2 (TAL bHLH transcription factor 2): ExTRI2; PMID 24086757
- TERT (telomerase reverse transcriptase): ExTRI2; PMID 27167190
- TP53 (tumor protein p53): ExTRI2; PMID 33256840, 34932325

Repressed targets (31):
- NPPA (natriuretic peptide A): ExTRI2; PMID 23434587
- EHMT2 (euchromatic histone lysine methyltransferase 2): ExTRI2; PMID 30348169
- TRIM24 (tripartite motif containing 24): ExTRI2; PMID 35954237
- E2F1 (E2F transcription factor 1): ExTRI2; PMID 36652476
- FGF2 (fibroblast growth factor 2): ExTRI2; PMID 8789459
- PAX3 (paired box 3): ExTRI2; PMID 16945326
- NELFCD (negative elongation factor complex member C/D): ExTRI2 (0 up, 2 down); PMID 22763435
- ASB11 (ankyrin repeat and SOCS box containing 11): ExTRI2; PMID 37848033
- CCNA2 (cyclin A2): ExTRI2; PMID 17242207
- CEBPB (CCAAT enhancer binding protein beta): ExTRI2; PMID 21122806
- CCND1 (cyclin D1): ExTRI2; PMID 18239461
- PPARGC1A (PPARG coactivator 1 alpha): ExTRI2 (0 up, 3 down); PMID 31095524
- TNF (tumor necrosis factor): ExTRI2 (0 up, 3 down); PMID 18809684, 19020113, 23028349
- MEST (mesoderm specific transcript): ExTRI2 (0 up, 2 down); PMID 18923144
- AR (androgen receptor): ExTRI2; PMID 29487201
- TRIM28 (tripartite motif containing 28): ExTRI2 (0 up, 2 down); PMID 10938122, 16954381, 22205726, 32020053, 28236007
- MBD1 (methyl-CpG binding domain protein 1): ExTRI2; PMID 35954237
- LTB (lymphotoxin beta): ExTRI2; PMID 29925860
- CEBPA (CCAAT enhancer binding protein alpha): ExTRI2; PMID 21122806
- NANOG (Nanog homeobox): ExTRI2 (0 up, 2 down); PMID 21151131, 17938240
- SLC2A1 (solute carrier family 2 member 1): ExTRI2 (1 up, 1 down); PMID 28759035
- GRN (granulin precursor): ExTRI2; PMID 29858058
- IBSP (integrin binding sialoprotein): ExTRI2; PMID 24115157
- DRD2 (dopamine receptor D2): ExTRI2; PMID 22375010
- NDRG1 (N-myc downstream regulated 1): ExTRI2 (1 up, 1 down); PMID 31253870
- IL1B (interleukin 1 beta): ExTRI2 (0 up, 2 down); PMID 19020113, 19690169, 21078560
- BIRC5 (baculoviral IAP repeat containing 5): ExTRI2 (0 up, 2 down); PMID 36652476
- PPARG (peroxisome proliferator activated receptor gamma): ExTRI2; PMID 20663865
- RARA (retinoic acid receptor alpha): ExTRI2; PMID 19880879
- TFAP2C (transcription factor AP-2 gamma): ExTRI2 (1 up, 1 down); PMID 29590075, 34011691
- POU5F1 (POU class 5 homeobox 1): ExTRI2; PMID 26158551, 22704655

Targets with no sign in the literature, given a positive sign by the database's default rules (22):
- ALB (albumin): ExTRI2; PMID 2357969
- ASXL1 (ASXL transcriptional regulator 1): ExTRI2; PMID 19880879
- BBC3 (BCL2 binding component 3): ExTRI2; PMID 28946550
- BCL11B (BCL11 transcription factor B): ExTRI2; PMID 12692243
- BRCA1 (BRCA1 DNA repair associated): ExTRI2; PMID 27399284
- BRIP1 (BRCA1 interacting DNA helicase 1): ExTRI2; PMID 27399284
- CD8A (CD8 subunit alpha): ExTRI2; PMID 21515796
- EPCAM (epithelial cell adhesion molecule): ExTRI2; PMID 20940408
- FAS (Fas cell surface death receptor): ExTRI2; PMID 28946550
- HNRNPA1 (heterogeneous nuclear ribonucleoprotein A1): ExTRI2; PMID 15225874
- LMO2 (LIM domain only 2): ExTRI2; PMID 19783980
- NFATC1 (nuclear factor of activated T cells 1): ExTRI2; PMID 18156209
- NKX3-1 (NK3 homeobox 1): ExTRI2; PMID 20855495
- NT5DC1 (5'-nucleotidase domain containing 1): ExTRI2; PMID 35178185
- PTGS2 (prostaglandin-endoperoxide synthase 2): ExTRI2; PMID 24652950
- RAD51C (RAD51 paralog C): ExTRI2; PMID 27107417
- RBBP8 (RB binding protein 8, endonuclease): ExTRI2; PMID 27399284
- RNF123 (ring finger protein 123): ExTRI2; PMID 23077635
- SFRP1 (secreted frizzled related protein 1): ExTRI2; PMID 28230864
- TCF3 (transcription factor 3): ExTRI2; PMID 37116579
- TFAP2A (transcription factor AP-2 alpha): ExTRI2; PMID 21047783
- ZSCAN4 (zinc finger and SCAN domain containing 4): ExTRI2; PMID 29861168
